Folic Acid (part 9 of 43)
Mus musculus, Comparative Toxicogenomics Database, MeSH D005492

- [Methionine deficiency co-treated with Choline deficiency co-treated with Folic Acid deficiency] results in increased methylation of CLCF1 gene (PMID 20938992)
- [1,2-Dimethylhydrazine co-treated with Folic Acid] results in decreased expression of CLCN2 mRNA (PMID 22206623)
- [1,2-Dimethylhydrazine co-treated with Folic Acid] results in decreased expression of CLCN4 mRNA (PMID 22206623)
- [Methionine deficiency co-treated with Choline deficiency co-treated with Folic Acid deficiency] results in increased expression of CLCN5 mRNA (PMID 20938992)
- [Methionine deficiency co-treated with Choline deficiency co-treated with Folic Acid deficiency] results in decreased methylation of CLDN10 gene (PMID 20938992)
- [1,2-Dimethylhydrazine co-treated with Folic Acid] results in decreased expression of CLDN15 mRNA (PMID 22206623)
- [Methionine deficiency co-treated with Choline deficiency co-treated with Folic Acid deficiency] results in increased expression of CLDN23 mRNA (PMID 20938992)
- [1,2-Dimethylhydrazine co-treated with Folic Acid] results in decreased expression of CLDN3 mRNA (PMID 22206623)
- [Methionine deficiency co-treated with Choline deficiency co-treated with Folic Acid deficiency] results in increased expression of CLDN4 mRNA (PMID 20938992)
- [Methionine deficiency co-treated with Choline deficiency co-treated with Folic Acid deficiency] results in increased methylation of CLDN6 gene (PMID 20938992)
- [Methionine deficiency co-treated with Choline deficiency co-treated with Folic Acid deficiency] results in increased expression of CLDN7 mRNA (PMID 20938992)
- Folic Acid inhibits the reaction [1,2-Dimethylhydrazine results in increased expression of CLEC2D mRNA] (PMID 22206623)
- Folic Acid inhibits the reaction [1,2-Dimethylhydrazine results in decreased expression of CLEC2E mRNA] (PMID 22206623)
- Folic Acid inhibits the reaction [1,2-Dimethylhydrazine results in decreased expression of CLEC2I mRNA] (PMID 22206623)
- [Methionine deficiency co-treated with Choline deficiency co-treated with Folic Acid deficiency] results in increased expression of CLEC4A2 mRNA (PMID 20938992)
- [Methionine deficiency co-treated with Choline deficiency co-treated with Folic Acid deficiency] results in increased expression of CLEC4A3 mRNA (PMID 20938992)
- [Methionine deficiency co-treated with Choline deficiency co-treated with Folic Acid deficiency] results in increased expression of CLEC4B1 mRNA (PMID 20938992)
- [Methionine deficiency co-treated with Choline deficiency co-treated with Folic Acid deficiency] results in increased expression of CLEC4D mRNA (PMID 20938992)
- [Methionine deficiency co-treated with Choline deficiency co-treated with Folic Acid deficiency] results in increased expression of CLEC4N mRNA (PMID 20938992)
- [Methionine deficiency co-treated with Choline deficiency co-treated with Folic Acid deficiency] results in increased expression of CLEC5A mRNA (PMID 20938992)
- [Methionine deficiency co-treated with Choline deficiency co-treated with Folic Acid deficiency] results in increased expression of CLEC7A mRNA (PMID 20938992)
- [1,2-Dimethylhydrazine co-treated with Folic Acid] results in decreased expression of CLIC1 mRNA (PMID 22206623)
- [Methionine deficiency co-treated with Choline deficiency co-treated with Folic Acid deficiency] results in increased methylation of CLIC4 gene (PMID 20938992)
- [Methionine deficiency co-treated with Choline deficiency co-treated with Folic Acid deficiency] results in increased expression of CLIC6 mRNA (PMID 20938992)
- [Methionine deficiency co-treated with Choline deficiency co-treated with Folic Acid deficiency] results in decreased methylation of CLINT1 gene (PMID 20938992)
- [1,2-Dimethylhydrazine co-treated with Folic Acid] results in increased expression of CLIP1 mRNA (PMID 22206623)
- [Methionine deficiency co-treated with Choline deficiency co-treated with Folic Acid deficiency] results in decreased methylation of CLIP1 gene (PMID 20938992)
- [1,2-Dimethylhydrazine co-treated with Folic Acid] results in increased expression of CLIP3 mRNA (PMID 22206623)
- [1,2-Dimethylhydrazine co-treated with Folic Acid] results in decreased expression of CLK1 mRNA (PMID 22206623)
- Folic Acid inhibits the reaction [1,2-Dimethylhydrazine results in increased expression of CLK3 mRNA] (PMID 22206623)
- Folic Acid inhibits the reaction [1,2-Dimethylhydrazine results in decreased expression of CLK4 mRNA] (PMID 22206623)
- [Methionine deficiency co-treated with Choline deficiency co-treated with Folic Acid deficiency] results in decreased methylation of CLK4 gene (PMID 20938992)
- [1,2-Dimethylhydrazine co-treated with Folic Acid] results in decreased expression of CLMN mRNA (PMID 22206623)
- [1,2-Dimethylhydrazine co-treated with Folic Acid] results in decreased expression of CLN5 mRNA (PMID 22206623)
- [1,2-Dimethylhydrazine co-treated with Folic Acid] results in decreased expression of CLN6 mRNA (PMID 22206623)
- [Methionine deficiency co-treated with Choline deficiency co-treated with Folic Acid deficiency] results in increased expression of CLN6 mRNA (PMID 20938992)
- [1,2-Dimethylhydrazine co-treated with Folic Acid] results in decreased expression of CLNS1A mRNA (PMID 22206623)
- [Methionine deficiency co-treated with Choline deficiency co-treated with Folic Acid deficiency] results in decreased methylation of CLNS1A gene (PMID 20938992)
- [1,2-Dimethylhydrazine co-treated with Folic Acid] results in decreased expression of CLOCK mRNA (PMID 22206623)
- [1,2-Dimethylhydrazine co-treated with Folic Acid] results in increased expression of CLPB mRNA (PMID 22206623)
- [1,2-Dimethylhydrazine co-treated with Folic Acid] results in decreased expression of CLPP mRNA (PMID 22206623)
- [1,2-Dimethylhydrazine co-treated with Folic Acid] results in decreased expression of CLPS mRNA (PMID 22206623)
- [1,2-Dimethylhydrazine co-treated with Folic Acid] results in decreased expression of CLPTM1 mRNA (PMID 22206623)
- [1,2-Dimethylhydrazine co-treated with Folic Acid] results in decreased expression of CLPTM1L mRNA (PMID 22206623)
- [1,2-Dimethylhydrazine co-treated with Folic Acid] results in decreased expression of CLPX mRNA (PMID 22206623)
- [Methionine deficiency co-treated with Choline deficiency co-treated with Folic Acid deficiency] results in increased expression of CLSTN1 mRNA (PMID 20938992)
- [1,2-Dimethylhydrazine co-treated with Folic Acid] results in decreased expression of CLTA mRNA (PMID 22206623)
- [1,2-Dimethylhydrazine co-treated with Folic Acid] results in decreased expression of CLTB mRNA (PMID 22206623)
- [Methionine deficiency co-treated with Choline deficiency co-treated with Folic Acid deficiency] results in decreased expression of CLTB mRNA (PMID 20938992)
- [1,2-Dimethylhydrazine co-treated with Folic Acid] results in decreased expression of CLTC mRNA (PMID 22206623)
- [Methionine deficiency co-treated with Choline deficiency co-treated with Folic Acid deficiency] results in decreased methylation of CLTC gene (PMID 20938992)
- [1,2-Dimethylhydrazine co-treated with Folic Acid] results in increased expression of CLU mRNA (PMID 22206623)
- [1,2-Dimethylhydrazine co-treated with Folic Acid] results in decreased expression of CLUH mRNA (PMID 22206623)
- [Methionine deficiency co-treated with Choline deficiency co-treated with Folic Acid deficiency] results in increased methylation of CLYBL gene (PMID 20938992)
- [1,2-Dimethylhydrazine co-treated with Folic Acid] results in increased expression of CMAH mRNA (PMID 22206623)
- [1,2-Dimethylhydrazine co-treated with Folic Acid] results in decreased expression of CMAS mRNA (PMID 22206623)
- [1,2-Dimethylhydrazine co-treated with Folic Acid] results in decreased expression of CMBL mRNA (PMID 22206623)
- [1,2-Dimethylhydrazine co-treated with Folic Acid] results in decreased expression of CMC1 mRNA (PMID 22206623)
- [1,2-Dimethylhydrazine co-treated with Folic Acid] results in decreased expression of CMPK1 mRNA (PMID 22206623)
- [Methionine deficiency co-treated with Choline deficiency co-treated with Folic Acid deficiency] results in decreased methylation of CMPK2 gene (PMID 20938992)
- [1,2-Dimethylhydrazine co-treated with Folic Acid] results in decreased expression of CMSS1 mRNA (PMID 22206623)
- [Methionine deficiency co-treated with Choline deficiency co-treated with Folic Acid deficiency] results in increased expression of CMTM2A mRNA (PMID 20938992)
- [1,2-Dimethylhydrazine co-treated with Folic Acid] results in decreased expression of CMTM3 mRNA (PMID 22206623)
- [Methionine deficiency co-treated with Choline deficiency co-treated with Folic Acid deficiency] results in increased methylation of CMTM6 gene (PMID 20938992)
- [1,2-Dimethylhydrazine co-treated with Folic Acid] results in decreased expression of CMTM7 mRNA (PMID 22206623)
- [Methionine deficiency co-treated with Choline deficiency co-treated with Folic Acid deficiency] results in increased expression of CMTM7 mRNA (PMID 20938992)
- [1,2-Dimethylhydrazine co-treated with Folic Acid] results in decreased expression of CNBP mRNA (PMID 22206623)
- [1,2-Dimethylhydrazine co-treated with Folic Acid] results in decreased expression of CNEP1R1 mRNA (PMID 22206623)
- [1,2-Dimethylhydrazine co-treated with Folic Acid] results in decreased expression of CNIH1 mRNA (PMID 22206623)
- Folic Acid inhibits the reaction [1,2-Dimethylhydrazine results in decreased expression of CNIH2 mRNA] (PMID 22206623)
- [1,2-Dimethylhydrazine co-treated with Folic Acid] results in decreased expression of CNKSR3 mRNA (PMID 22206623)
- Folic Acid inhibits the reaction [1,2-Dimethylhydrazine results in increased expression of CNN2 mRNA] (PMID 22206623)
- [1,2-Dimethylhydrazine co-treated with Folic Acid] results in decreased expression of CNN3 mRNA (PMID 22206623)
- [Methionine deficiency co-treated with Choline deficiency co-treated with Folic Acid deficiency] results in increased methylation of CNNM2 gene (PMID 20938992)
- [Methionine deficiency co-treated with Choline deficiency co-treated with Folic Acid deficiency] results in decreased methylation of CNNM3 gene (PMID 20938992)
- [1,2-Dimethylhydrazine co-treated with Folic Acid] results in decreased expression of CNOT2 mRNA (PMID 22206623)
- [1,2-Dimethylhydrazine co-treated with Folic Acid] results in increased expression of CNOT6 mRNA (PMID 22206623)
- [Methionine deficiency co-treated with Choline deficiency co-treated with Folic Acid deficiency] results in increased methylation of CNOT7 gene (PMID 20938992)
- [Methionine deficiency co-treated with Choline deficiency co-treated with Folic Acid deficiency] results in increased methylation of and results in decreased expression of CNOT8 (PMID 20938992)
- [Methionine deficiency co-treated with Choline deficiency co-treated with Folic Acid deficiency] results in increased methylation of CNOT8 gene (PMID 20938992)
- Folic Acid inhibits the reaction [1,2-Dimethylhydrazine results in increased expression of CNP mRNA] (PMID 22206623)
- [1,2-Dimethylhydrazine co-treated with Folic Acid] results in decreased expression of CNPY2 mRNA (PMID 22206623)
- [1,2-Dimethylhydrazine co-treated with Folic Acid] results in decreased expression of CNPY3 mRNA (PMID 22206623)
- [Methionine deficiency co-treated with Choline deficiency co-treated with Folic Acid deficiency] results in increased methylation of CNR1 gene (PMID 20938992)
- 6,7-dimethyl-2-(2E)-3-(1-methyl-2-phenyl-1H-pyrrolo(2,3-b)pyridin-3-yl-prop-2-enoyl)-1,2,3,4-tetrahydroisoquinoline hydrochloride inhibits the reaction [celastrol inhibits the reaction [Folic Acid results in decreased expression of CNR2 protein]] (PMID 29789558)
- celastrol inhibits the reaction [Folic Acid results in decreased expression of CNR2 protein] (PMID 29789558)
- [1,2-Dimethylhydrazine co-treated with Folic Acid] results in increased expression of CNRIP1 mRNA (PMID 22206623)
- [1,2-Dimethylhydrazine co-treated with Folic Acid] results in decreased expression of CNST mRNA (PMID 22206623)
- [Methionine deficiency co-treated with Choline deficiency co-treated with Folic Acid deficiency] results in decreased methylation of CNTLN gene (PMID 20938992)
- [1,2-Dimethylhydrazine co-treated with Folic Acid] results in increased expression of CNTN1 mRNA (PMID 22206623)
- [1,2-Dimethylhydrazine co-treated with Folic Acid] results in decreased expression of COA3 mRNA (PMID 22206623)
- [1,2-Dimethylhydrazine co-treated with Folic Acid] results in decreased expression of COA4 mRNA (PMID 22206623)
- [1,2-Dimethylhydrazine co-treated with Folic Acid] results in decreased expression of COA5 mRNA (PMID 22206623)
- [1,2-Dimethylhydrazine co-treated with Folic Acid] results in decreased expression of COA6 mRNA (PMID 22206623)
- [1,2-Dimethylhydrazine co-treated with Folic Acid] results in increased expression of COA8 mRNA (PMID 22206623)
- [1,2-Dimethylhydrazine co-treated with Folic Acid] results in decreased expression of COBL mRNA (PMID 22206623)
- [1,2-Dimethylhydrazine co-treated with Folic Acid] results in decreased expression of COBLL1 mRNA (PMID 22206623)
- [Methionine deficiency co-treated with Choline deficiency co-treated with Folic Acid deficiency] results in decreased methylation of COG1 gene (PMID 20938992)
- [1,2-Dimethylhydrazine co-treated with Folic Acid] results in decreased expression of COG3 mRNA (PMID 22206623)
- [1,2-Dimethylhydrazine co-treated with Folic Acid] results in decreased expression of COG4 mRNA (PMID 22206623)
- [1,2-Dimethylhydrazine co-treated with Folic Acid] results in decreased expression of COG6 mRNA (PMID 22206623)
- [1,2-Dimethylhydrazine co-treated with Folic Acid] results in decreased expression of COG7 mRNA (PMID 22206623)
- [1,2-Dimethylhydrazine co-treated with Folic Acid] results in decreased expression of COIL mRNA (PMID 22206623)
- [1,2-Dimethylhydrazine co-treated with Folic Acid] results in increased expression of COL16A1 mRNA (PMID 22206623)
- [Methionine deficiency co-treated with Choline deficiency co-treated with Folic Acid deficiency] results in increased expression of COL16A1 mRNA (PMID 20548288, 20938992)
- [Choline deficiency co-treated with Folic Acid deficiency] results in increased expression of COL1A1 mRNA (PMID 23439872)
- [Methionine deficiency co-treated with Choline deficiency co-treated with Folic Acid deficiency] results in increased expression of COL1A1 mRNA (PMID 20548288, 20938992)
- Folic Acid inhibits the reaction [1,2-Dimethylhydrazine results in increased expression of COL1A2 mRNA] (PMID 22206623)
- [Methionine deficiency co-treated with Choline deficiency co-treated with Folic Acid deficiency] results in increased expression of COL1A2 mRNA (PMID 20548288, 20938992)
- [Methionine deficiency co-treated with Choline deficiency co-treated with Folic Acid deficiency] results in decreased expression of COL20A1 mRNA (PMID 20938992)
- [Methionine deficiency co-treated with Choline deficiency co-treated with Folic Acid deficiency] results in increased expression of COL22A1 mRNA (PMID 20938992)
- [Methionine deficiency co-treated with Choline deficiency co-treated with Folic Acid deficiency] results in increased methylation of COL27A1 gene (PMID 20938992)
- [Methionine deficiency co-treated with Choline deficiency co-treated with Folic Acid deficiency] results in increased methylation of COL2A1 gene (PMID 20938992)
- [1,2-Dimethylhydrazine co-treated with Folic Acid] results in increased expression of COL3A1 mRNA (PMID 22206623)
- [Methionine deficiency co-treated with Choline deficiency co-treated with Folic Acid deficiency] results in increased expression of COL3A1 mRNA (PMID 20548288, 20938992)
- Folic Acid inhibits the reaction [1,2-Dimethylhydrazine results in increased expression of COL4A1 mRNA] (PMID 22206623)
- Metformin inhibits the reaction [Folic Acid results in increased expression of COL4A1 mRNA] (PMID 29380373)
- [Methionine deficiency co-treated with Choline deficiency co-treated with Folic Acid deficiency] results in increased expression of COL4A1 mRNA (PMID 20938992)
- [1,2-Dimethylhydrazine co-treated with Folic Acid] results in increased expression of COL4A6 mRNA (PMID 22206623)
- [Methionine deficiency co-treated with Choline deficiency co-treated with Folic Acid deficiency] results in increased expression of COL4A6 mRNA (PMID 20548288, 20938992)
- [1,2-Dimethylhydrazine co-treated with Folic Acid] results in increased expression of COL5A1 mRNA (PMID 22206623)
- [Methionine deficiency co-treated with Choline deficiency co-treated with Folic Acid deficiency] results in increased expression of COL5A2 mRNA (PMID 20548288, 20938992)
- [1,2-Dimethylhydrazine co-treated with Folic Acid] results in increased expression of COL6A1 mRNA (PMID 22206623)
- [Methionine deficiency co-treated with Choline deficiency co-treated with Folic Acid deficiency] results in increased expression of COL6A1 mRNA (PMID 20548288, 20938992)
- Folic Acid inhibits the reaction [1,2-Dimethylhydrazine results in increased expression of COL6A2 mRNA] (PMID 22206623)
- [Methionine deficiency co-treated with Choline deficiency co-treated with Folic Acid deficiency] results in increased expression of COL6A3 mRNA (PMID 20938992)
- [1,2-Dimethylhydrazine co-treated with Folic Acid] results in increased expression of COL7A1 mRNA (PMID 22206623)
- [Methionine deficiency co-treated with Choline deficiency co-treated with Folic Acid deficiency] results in increased expression of COL8A1 mRNA (PMID 20938992)
- [Methionine deficiency co-treated with Choline deficiency co-treated with Folic Acid deficiency] results in increased methylation of COL8A2 gene (PMID 20938992)
- [Methionine deficiency co-treated with Choline deficiency co-treated with Folic Acid deficiency] results in increased methylation of COLEC12 gene (PMID 20938992)
- [1,2-Dimethylhydrazine co-treated with Folic Acid] results in decreased expression of COLGALT1 mRNA (PMID 22206623)
- [1,2-Dimethylhydrazine co-treated with Folic Acid] results in decreased expression of COMMD1 mRNA (PMID 22206623)
- [1,2-Dimethylhydrazine co-treated with Folic Acid] results in decreased expression of COMMD10 mRNA (PMID 22206623)
- [1,2-Dimethylhydrazine co-treated with Folic Acid] results in decreased expression of COMMD3 mRNA (PMID 22206623)
- [1,2-Dimethylhydrazine co-treated with Folic Acid] results in decreased expression of COMMD4 mRNA (PMID 22206623)
- [1,2-Dimethylhydrazine co-treated with Folic Acid] results in decreased expression of COMMD5 mRNA (PMID 22206623)
- [1,2-Dimethylhydrazine co-treated with Folic Acid] results in decreased expression of COMMD6 mRNA (PMID 22206623)
- [1,2-Dimethylhydrazine co-treated with Folic Acid] results in decreased expression of COMMD7 mRNA (PMID 22206623)
- [Methionine deficiency co-treated with Choline deficiency co-treated with Folic Acid deficiency] results in decreased methylation of COMMD7 gene (PMID 20938992)
- [Methionine deficiency co-treated with Choline deficiency co-treated with Folic Acid deficiency] results in decreased methylation of COMMD8 gene (PMID 20938992)
- [1,2-Dimethylhydrazine co-treated with Folic Acid] results in decreased expression of COMMD9 mRNA (PMID 22206623)
- [1,2-Dimethylhydrazine co-treated with Folic Acid] results in decreased expression of COMTD1 mRNA (PMID 22206623)
- [Methionine deficiency co-treated with Choline deficiency co-treated with Folic Acid deficiency] results in decreased methylation of and results in increased expression of COMTD1 (PMID 20938992)
- [Methionine deficiency co-treated with Choline deficiency co-treated with Folic Acid deficiency] results in decreased methylation of COMTD1 gene (PMID 20938992)
- Folic Acid inhibits the reaction [1,2-Dimethylhydrazine results in decreased expression of COPA mRNA] (PMID 22206623)
- [1,2-Dimethylhydrazine co-treated with Folic Acid] results in increased expression of COPB1 mRNA (PMID 22206623)
- [1,2-Dimethylhydrazine co-treated with Folic Acid] results in decreased expression of COPB2 mRNA (PMID 22206623)
- [1,2-Dimethylhydrazine co-treated with Folic Acid] results in decreased expression of COPE mRNA (PMID 22206623)
- [1,2-Dimethylhydrazine co-treated with Folic Acid] results in decreased expression of COPRS mRNA (PMID 22206623)
- Folic Acid inhibits the reaction [1,2-Dimethylhydrazine results in decreased expression of COPS2 mRNA] (PMID 22206623)
- Folic Acid inhibits the reaction [1,2-Dimethylhydrazine results in increased expression of COPS3 mRNA] (PMID 22206623)
- [1,2-Dimethylhydrazine co-treated with Folic Acid] results in decreased expression of COPS4 mRNA (PMID 22206623)
- Folic Acid inhibits the reaction [1,2-Dimethylhydrazine results in increased expression of COPS5 mRNA] (PMID 22206623)
- [1,2-Dimethylhydrazine co-treated with Folic Acid] results in decreased expression of COPS7B mRNA (PMID 22206623)
- Folic Acid inhibits the reaction [1,2-Dimethylhydrazine results in increased expression of COPS8 mRNA] (PMID 22206623)
- [1,2-Dimethylhydrazine co-treated with Folic Acid] results in decreased expression of COPZ1 mRNA (PMID 22206623)
- [1,2-Dimethylhydrazine co-treated with Folic Acid] results in decreased expression of COQ10B mRNA (PMID 22206623)
- [1,2-Dimethylhydrazine co-treated with Folic Acid] results in decreased expression of COQ2 mRNA (PMID 22206623)
- [1,2-Dimethylhydrazine co-treated with Folic Acid] results in decreased expression of COQ4 mRNA (PMID 22206623)
- [Methionine deficiency co-treated with Choline deficiency co-treated with Folic Acid deficiency] results in decreased expression of COQ5 mRNA (PMID 20938992)
- [1,2-Dimethylhydrazine co-treated with Folic Acid] results in increased expression of COQ6 mRNA (PMID 22206623)
- [1,2-Dimethylhydrazine co-treated with Folic Acid] results in decreased expression of COQ7 mRNA (PMID 22206623)
- [1,2-Dimethylhydrazine co-treated with Folic Acid] results in increased expression of COQ8B mRNA (PMID 22206623)
- [1,2-Dimethylhydrazine co-treated with Folic Acid] results in decreased expression of COQ9 mRNA (PMID 22206623)
- [Methionine deficiency co-treated with Choline deficiency co-treated with Folic Acid deficiency] results in decreased methylation of COQ9 gene (PMID 20938992)
- [1,2-Dimethylhydrazine co-treated with Folic Acid] results in increased expression of CORO1A mRNA (PMID 22206623)
- [Methionine deficiency co-treated with Choline deficiency co-treated with Folic Acid deficiency] results in increased expression of CORO1A mRNA (PMID 20938992)
- [Methionine deficiency co-treated with Choline deficiency co-treated with Folic Acid deficiency] results in increased methylation of CORO1A gene (PMID 20938992)
- [1,2-Dimethylhydrazine co-treated with Folic Acid] results in decreased expression of CORO1B mRNA (PMID 22206623)
- [Methionine deficiency co-treated with Choline deficiency co-treated with Folic Acid deficiency] results in increased methylation of CORO6 gene (PMID 20938992)
- [Methionine deficiency co-treated with Choline deficiency co-treated with Folic Acid deficiency] results in increased expression of COTL1 mRNA (PMID 20938992)
- [Methionine deficiency co-treated with Choline deficiency co-treated with Folic Acid deficiency] results in increased methylation of COTL1 gene (PMID 20938992)
- [Methionine deficiency co-treated with Choline deficiency co-treated with Folic Acid deficiency] results in decreased methylation of COX10 gene (PMID 20938992)
- [1,2-Dimethylhydrazine co-treated with Folic Acid] results in decreased expression of COX11 mRNA (PMID 22206623)
- [1,2-Dimethylhydrazine co-treated with Folic Acid] results in decreased expression of COX14 mRNA (PMID 22206623)
- [1,2-Dimethylhydrazine co-treated with Folic Acid] results in decreased expression of COX16 mRNA (PMID 22206623)
- [1,2-Dimethylhydrazine co-treated with Folic Acid] results in decreased expression of COX19 mRNA (PMID 22206623)
- [1,2-Dimethylhydrazine co-treated with Folic Acid] results in decreased expression of COX20 mRNA (PMID 22206623)
- [1,2-Dimethylhydrazine co-treated with Folic Acid] results in decreased expression of COX4I1 mRNA (PMID 22206623)
- [1,2-Dimethylhydrazine co-treated with Folic Acid] results in decreased expression of COX5A mRNA (PMID 22206623)
- [1,2-Dimethylhydrazine co-treated with Folic Acid] results in decreased expression of COX5B mRNA (PMID 22206623)
- [1,2-Dimethylhydrazine co-treated with Folic Acid] results in decreased expression of COX6A1 mRNA (PMID 22206623)
- [Methionine deficiency co-treated with Choline deficiency co-treated with Folic Acid deficiency] results in decreased methylation of COX6A1 gene (PMID 20938992)
- [Methionine deficiency co-treated with Choline deficiency co-treated with Folic Acid deficiency] results in increased expression of COX6A2 mRNA (PMID 20938992)
- [1,2-Dimethylhydrazine co-treated with Folic Acid] results in decreased expression of COX6B1 mRNA (PMID 22206623)
- [1,2-Dimethylhydrazine co-treated with Folic Acid] results in decreased expression of COX6C mRNA (PMID 22206623)
- [1,2-Dimethylhydrazine co-treated with Folic Acid] results in decreased expression of COX7A2 mRNA (PMID 22206623)
- [Methionine deficiency co-treated with Choline deficiency co-treated with Folic Acid deficiency] results in increased methylation of COX7A2 gene (PMID 20938992)
- [1,2-Dimethylhydrazine co-treated with Folic Acid] results in decreased expression of COX7B mRNA (PMID 22206623)
- [1,2-Dimethylhydrazine co-treated with Folic Acid] results in decreased expression of COX8A mRNA (PMID 22206623)
- [Methionine deficiency co-treated with Choline deficiency co-treated with Folic Acid deficiency] results in decreased methylation of COX8A gene (PMID 20938992)
- [1,2-Dimethylhydrazine co-treated with Folic Acid] results in decreased expression of CPAP mRNA (PMID 22206623)
- [Methionine deficiency co-treated with Choline deficiency co-treated with Folic Acid deficiency] results in decreased methylation of CPD gene (PMID 20938992)
- Folic Acid inhibits the reaction [1,2-Dimethylhydrazine results in decreased expression of CPE mRNA] (PMID 22206623)
- [Methionine deficiency co-treated with Choline deficiency co-treated with Folic Acid deficiency] results in decreased methylation of CPEB1 gene (PMID 20938992)
- [Methionine deficiency co-treated with Choline deficiency co-treated with Folic Acid deficiency] results in increased methylation of CPEB2 gene (PMID 20938992)
- Folic Acid inhibits the reaction [1,2-Dimethylhydrazine results in decreased expression of CPEB3 mRNA] (PMID 22206623)
- Folic Acid inhibits the reaction [1,2-Dimethylhydrazine results in decreased expression of CPLX2 mRNA] (PMID 22206623)
- [Methionine deficiency co-treated with Choline deficiency co-treated with Folic Acid deficiency] results in increased methylation of CPLX2 gene (PMID 20938992)
- [1,2-Dimethylhydrazine co-treated with Folic Acid] results in decreased expression of CPNE3 mRNA (PMID 22206623)
- [Methionine deficiency co-treated with Choline deficiency co-treated with Folic Acid deficiency] results in decreased expression of CPNE6 mRNA (PMID 20938992)
- [Methionine deficiency co-treated with Choline deficiency co-treated with Folic Acid deficiency] results in increased expression of CPNE7 mRNA (PMID 20938992)
- [Methionine deficiency co-treated with Choline deficiency co-treated with Folic Acid deficiency] results in increased expression of CPNE8 mRNA (PMID 20938992)
- [1,2-Dimethylhydrazine co-treated with Folic Acid] results in decreased expression of CPOX mRNA (PMID 22206623)
- [1,2-Dimethylhydrazine co-treated with Folic Acid] results in decreased expression of CPQ mRNA (PMID 22206623)
- Folic Acid inhibits the reaction [1,2-Dimethylhydrazine results in increased expression of CPSF1 mRNA] (PMID 22206623)
- [Methionine deficiency co-treated with Choline deficiency co-treated with Folic Acid deficiency] results in increased methylation of and results in decreased expression of CPSF1 (PMID 20938992)
- [Methionine deficiency co-treated with Choline deficiency co-treated with Folic Acid deficiency] results in increased methylation of CPSF1 gene (PMID 20938992)
- [1,2-Dimethylhydrazine co-treated with Folic Acid] results in decreased expression of CPSF4 mRNA (PMID 22206623)
- [1,2-Dimethylhydrazine co-treated with Folic Acid] results in decreased expression of CPT1A mRNA (PMID 22206623)
- [Methionine deficiency co-treated with Choline deficiency co-treated with Folic Acid deficiency] results in increased expression of CPT1B mRNA (PMID 20938992)
- [1,2-Dimethylhydrazine co-treated with Folic Acid] results in decreased expression of CPT2 mRNA (PMID 22206623)
- [Methionine deficiency co-treated with Choline deficiency co-treated with Folic Acid deficiency] results in increased expression of CPXM1 mRNA (PMID 20938992)
- [Methionine deficiency co-treated with Choline deficiency co-treated with Folic Acid deficiency] results in increased expression of CPZ mRNA (PMID 20938992)
- [1,2-Dimethylhydrazine co-treated with Folic Acid] results in increased expression of CR1L mRNA (PMID 22206623)
- [Methionine deficiency co-treated with Choline deficiency co-treated with Folic Acid deficiency] results in decreased methylation of CRABP1 gene (PMID 20938992)
- [1,2-Dimethylhydrazine co-treated with Folic Acid] results in decreased expression of CRACDL mRNA (PMID 22206623)
- [1,2-Dimethylhydrazine co-treated with Folic Acid] results in decreased expression of CRACR2B mRNA (PMID 22206623)
- [Methionine deficiency co-treated with Choline deficiency co-treated with Folic Acid deficiency] results in decreased methylation of CRADD gene (PMID 20938992)
- [Methionine deficiency co-treated with Choline deficiency co-treated with Folic Acid deficiency] results in decreased methylation of CRAMP1 gene (PMID 20938992)
- [Methionine deficiency co-treated with Choline deficiency co-treated with Folic Acid deficiency] results in increased methylation of CRAT gene (PMID 20938992)
